Schiff Bases
Mus musculus, Comparative Toxicogenomics Database, MeSH D012545

Effects on cell and tissue processes:
- [Cobalt binds to Schiff Bases] which results in increased negative regulation of cell population proliferation, in 3T3 Cells (PMID 34157415)
